Molybdopterin biosynthesis in Chlamydomonas reinhardtii (Chlamydomonas smithii)

Class: Cofactor biosynthesis

Member: Molybdopterin synthase sulfur carrier subunit, gene CHLREDRAFT_109356, UniProt A8JJB2
  Location: Cytoplasm
  Function: Acts as a sulfur carrier required for molybdopterin biosynthesis. Component of the molybdopterin synthase complex that catalyzes the conversion of precursor Z into molybdopterin by mediating the incorporation of 2 sulfur atoms into precursor Z to generate a dithiolene group. In the complex, serves as sulfur donor by being thiocarboxylated (-COSH) at its C-terminus by MOCS3. After interaction with MOCS2B, the sulfur is then transferred to precursor Z to form molybdopterin.
  Evidence for the pathway: by sequence model
